Pathway figure: Omega-3 Polyunsaturated Fatty Acids Provoke Apoptosis in Hepatocellular Carcinoma through Knocking Down the STAT3 Activated Signaling Pathway: In Vivo and In Vitro Study
Paper: Omega-3 Polyunsaturated Fatty Acids Provoke Apoptosis in Hepatocellular Carcinoma through Knocking Down the STAT3 Activated Signaling Pathway: In Vivo and In Vitro Study. Noura M. Darwish, et al. Molecules. 2022 May;27(9):3032. PMC9103886, F1
Automatic matches of the figure's words to Homo sapiens gene names (unchecked): STAT3, CCND1, BCL2, MMP2, MMP9, SRC, HGF

Caption: Activation of STAT3 induces the transcription of the target genes that promote cell growth, anti-apoptosis, migration, invasion, metastasis, and angiogenesis.
